Palonosetron Predicted Metabolism Pathway (PW176281)

Organism: Homo sapiens
Category: Metabolic

Description:
Metabolites of Palonosetron are predicted with biotransformer.

Proteins:
Cytochrome P450 3A4 (CYP3A4, P08684)

Compounds and other labels in the diagram:
Liver; Palonosetron

References:
PMID 35536252